# polycystic kidney disease and receptor for egg jelly-related protein
KEGG ortholog K19921
Symbol: PKDREJ

[Functional classification]
- KEGG Orthology (KO) > Brite Hierarchies > Protein families: genetic information processing > Membrane trafficking
- Membrane trafficking > Exocytosis > Calcium ion-dependent exocytosis > Acrosomal exocytosis proteins

[Genes in model organisms]
- Homo sapiens (human): PKDREJ
- Mus musculus (house mouse): Pkdrej
- Rattus norvegicus (rat): Pkdrej

[References]
- Sutton KA et al. A polycystin-1 controls postcopulatory reproductive selection in mice. Proc Natl Acad Sci U S A 105:8661-6 (2008) doi:10.1073/pnas.0800603105
